AIM1: innate immunity interactions
Curated in InnateDB. Organism: Homo sapiens.

ZNF829 interacts with AIM1 (physical association). anti tag coimmunoprecipitation, epithelial cell, embryonic kidney cell line, PMID 26186194